# Sauraur_010100007298 regulon

Organism: Staphylococcus aureus subsp. aureus USA300_TCH1516
Source: Abasy Atlas

Targets (64):
- USA300HOU_0175, capsular polysaccharide biosynthesis protein Cap5M
- Sauraur_010100009981, capsular polysaccharide biosynthesis protein CapE
- USA300HOU_2184, PTS system, lactose-specific IIA component
- USA300HOU_0176, capsular polysaccharide biosynthesis protein Cap5N
- USA300HOU_0171, capsular polysaccharide biosynthesis protein Cap5I
- USA300HOU_0170, capsular polysaccharide biosynthesis protein Cap5H
- Sauraur_010100009986, capsular polysaccharide biosynthesis protein Cap5F
- USA300HOU_0172, capsular polysaccharide biosynthesis protein Cap5J
- USA300HOU_0709, MarR family transcriptional regulator
- ebh (USA300HOU_1372), extracellular matrix binding protein
- USA300HOU_0177, capsular polysaccharide biosynthesis protein Cap5O
- Sauraur_010100000984, PTS family lactose-N,N-diacetylchitobiose-beta-glucoside (lac) porter component IIA
- Sauraur_010100009991, capsular polysaccharide biosynthesis protein Cap5G
- dltA (USA300HOU_0893), D-alanine--D-alanyl carrier protein ligase
- Sauraur_010100010651, D-alanine transfer protein DltD
- Sauraur_010100010656, D-alanine--poly(phosphoribitol) ligase
- Sauraur_010100010671, hypothetical protein
- USA300HOU_0163, capsular polysaccharide biosynthesis protein Cap5A
- Sauraur_010100009961, capsular polysaccharide synthesis enzyme CapB
- Sauraur_010100009966, capsular polysaccharide biosynthesis protein Cap5C
- USA300HOU_0173, capsular polysaccharide synthesis protein Cap5K
- USA300HOU_1817, leukotoxin LukD
- Sauraur_010100004467, accessory gene regulator protein A
- Sauraur_010100006416, capsular polysaccharide biosynthesis protein Cap5L
- Sauraur_010100006431, capsular polysaccharide biosynthesis protein Cap5O
- Sauraur_010100010931, hypothetical protein
- Sauraur_010100012404, sensor histidine kinase LytS
- Sauraur_010100006436, capsular polysaccharide biosynthesis protein Cap5P
- Sauraur_010100012409, response regulator LytR
- Sauraur_010100005382, sensor histidine kinase KdpD
- Sauraur_010100012634, hypothetical protein
- Sauraur_010100008800, possible MarR family transcriptional regulator
- Sauraur_010100000069, UDP-glucose 4-epimerase
- USA300HOU_0140, UDP-glucose 4-epimerase
- USA300HOU_0167, capsular polysaccharide biosynthesis protein Cap5E
- USA300HOU_0164, capsular polysaccharide biosynthesis protein Cap5B
- USA300HOU_0165, capsular polysaccharide biosynthesis protein Cap5C
- Sauraur_010100009996, capsular polysaccharide biosynthesis protein Cap5H
- lrgB (USA300HOU_0274), antiholin-like protein LrgB
- lrgA (USA300HOU_0273), murein hydrolase regulator LrgA
- USA300HOU_0168, capsular polysaccharide biosynthesis protein Cap5F
- USA300HOU_0178, capsular polysaccharide biosynthesis protein Cap5P
- USA300HOU_0351, PTS family porter component IIB
- USA300HOU_2074, sensor histidine kinase KdpD
- Sauraur_010100010666, long-chain-fatty-acid--CoA ligase
- dltC (USA300HOU_0895), D-alanine--poly(phosphoribitol) ligase subunit 2
- Sauraur_010100010001, capsular polysaccharide biosynthesis protein Cap5I
- Sauraur_010100008755, MFS family major facilitator transporter
- Sauraur_010100009956, capsular polysaccharide biosynthesis protein Cap5A
- Sauraur_010100010661, membrane bound O-acyl transferase MBOAT family protein
- USA300HOU_2035, accessory gene regulator protein A
- USA300HOU_0892, hypothetical protein
- Sauraur_010100012704, repressor of toxins Rot
- USA300HOU_0718, major facilitator transporter
- Sauraur_010100006426, capsular polysaccharide biosynthesis protein Cap5N
- USA300HOU_0896, D-alanine transfer protein DltD
- Sauraur_010100012414, murein hydrolase regulator LrgA
- USA300HOU_1753, repressor of toxins Rot
- Sauraur_010100006421, capsular polysaccharide biosynthesis protein Cap5M
- USA300HOU_0272, response regulator LytR
- USA300HOU_0271, sensor histidine kinase LytS
- USA300HOU_0174, capsular polysaccharide biosynthesis protein Cap5L
- USA300HOU_0894, D-alanine transfer protein DltB
- Sauraur_010100012419, murein hydrolase regulator LrgB
